A drug

Properties:
- Component: Carbidopa, Levodopa

Efficacy:
- Antiparkinsonian

Diseases:
- Parkinson disease
- Parkinsonism

Class:
- Neuropsychiatric agent
- DG01967  Antiparkinson agent

Name of this drug: Carbidopa hydrate and levodopa
KEGG drug D00253
Also called: Parcopa (TN); Sinemet (TN)

Products:
- CARBIDOPA AND LEVODOPA (A-S Medication Solutions), CARBIDOPA AND LEVODOPA (A-S Medication Solutions), CARBIDOPA AND LEVODOPA (A-S Medication Solutions), CARBIDOPA AND LEVODOPA (A-S Medication Solutions), CARBIDOPA AND LEVODOPA (A-S Medication Solutions), CARBIDOPA AND LEVODOPA (A-S Medication Solutions), CARBIDOPA AND LEVODOPA (A-S Medication Solutions), CARBIDOPA AND LEVODOPA (Accord Healthcare), CARBIDOPA AND LEVODOPA (Advagen Pharma), CARBIDOPA AND LEVODOPA (Alembic Pharmaceuticals Limited), CARBIDOPA AND LEVODOPA (Alembic Pharmaceuticals), CARBIDOPA AND LEVODOPA (American Health Packaging), CARBIDOPA AND LEVODOPA (Amneal Pharmaceuticals NY LLC), CARBIDOPA AND LEVODOPA (Aphena Pharma Solutions - Tennessee), CARBIDOPA AND LEVODOPA (Aphena Pharma Solutions - Tennessee), CARBIDOPA AND LEVODOPA (Aphena Pharma Solutions - Tennessee), CARBIDOPA AND LEVODOPA (Aurobindo Pharma Limited), CARBIDOPA AND LEVODOPA (AvKARE), CARBIDOPA AND LEVODOPA (AvKARE), CARBIDOPA AND LEVODOPA (AvKARE), CARBIDOPA AND LEVODOPA (AvPAK), CARBIDOPA AND LEVODOPA (Bryant Ranch Prepack), CARBIDOPA AND LEVODOPA (Bryant Ranch Prepack), CARBIDOPA AND LEVODOPA (Bryant Ranch Prepack), CARBIDOPA AND LEVODOPA (Bryant Ranch Prepack), CARBIDOPA AND LEVODOPA (Camber Pharmaceuticals), CARBIDOPA AND LEVODOPA (Cardinal Health 107), CARBIDOPA AND LEVODOPA (Coupler LLC), CARBIDOPA AND LEVODOPA (Coupler LLC), CARBIDOPA AND LEVODOPA (Coupler LLC), CARBIDOPA AND LEVODOPA (Coupler LLC), CARBIDOPA AND LEVODOPA (Dr. Reddy's Laboratories), CARBIDOPA AND LEVODOPA (Major Pharmaceuticals), CARBIDOPA AND LEVODOPA (Mylan Institutional), CARBIDOPA AND LEVODOPA (Mylan Pharmaceuticals), CARBIDOPA AND LEVODOPA (NCS HealthCare of KY), CARBIDOPA AND LEVODOPA (NCS HealthCare of KY), CARBIDOPA AND LEVODOPA (NuCare Pharmaceuticals), CARBIDOPA AND LEVODOPA (Proficient Rx LP), CARBIDOPA AND LEVODOPA (REMEDYREPACK), CARBIDOPA AND LEVODOPA (REMEDYREPACK), CARBIDOPA AND LEVODOPA (REMEDYREPACK), CARBIDOPA AND LEVODOPA (REMEDYREPACK), CARBIDOPA AND LEVODOPA (REMEDYREPACK), CARBIDOPA AND LEVODOPA (Radha Pharmaceuticals), CARBIDOPA AND LEVODOPA (Rising Pharma Holdings), CARBIDOPA AND LEVODOPA (Safecor Health), CARBIDOPA AND LEVODOPA (ScieGen Pharmaceuticals), CARBIDOPA AND LEVODOPA (ScieGen Pharmaceuticals), CARBIDOPA AND LEVODOPA (Sun Pharmaceutical Industries), CARBIDOPA AND LEVODOPA (Sun Pharmaceutical Industries), CARBIDOPA AND LEVODOPA (Sun Pharmaceutical Industries), CARBIDOPA AND LEVODOPA (Teva Pharmaceuticals USA), CARBIDOPA AND LEVODOPA (Westminster Pharmaceuticals), CARBIDOPA AND LEVODOPA (XLCare Pharmaceuticals), CARBIDOPA AND LEVODOPA (Zydus Pharmaceuticals USA), CARBIDOPA-LEVODOPA (Advagen Pharma Ltd.,), CARBIDOPA-LEVODOPA (American Health Packaging), CARBIDOPA-LEVODOPA (Bryant Ranch Prepack), CARBIDOPA-LEVODOPA (Coupler LLC), CARBIDOPA-LEVODOPA (TruPharma)

Classification:
- Anatomical Therapeutic Chemical (ATC) classification > N NERVOUS SYSTEM > N04 ANTI-PARKINSON DRUGS > N04B DOPAMINERGIC AGENTS > N04BA Dopa and dopa derivatives > N04BA02 Levodopa and decarboxylase inhibitor
- USP drug classification > Antiparkinson Agents > Dopamine Precursors and/or L-Amino Acid Decarboxylase Inhibitors > Carbidopa/ Levodopa
- Therapeutic category of drugs in Japan > 1  Agents affecting nervous system and sensory organs > 11  Agents affecting central nervous system > 116  Antiparkinsonian agents > 1169  Others
- Drug groups > Neuropsychiatric agent > DG01967  Antiparkinson agent
- New drug approvals in Europe [br08329.html] > European public assessment reports (EPAR) authorised medicine

Comment:
- Therapeutic category: 1169
- ATC code: N04BA02
- Product: D00253<JP/US>

Cross-references:
- PubChem: 7847319
- LigandBox: D00253
